adenylyl(3'-5')cytidine-3'-phosphate
organism not stated, Comparative Toxicogenomics Database, MeSH C083343

Adenylyl(3'-5')cytidine-3'-phosphate results in decreased activity of protein:
- NT5E (PMID 18636315)
